Pathway figure: Representative damage-induced volatiles (DIVs)
Paper: Plant–Plant Communication: Is There a Role for Volatile Damage-Associated Molecular Patterns?. Anja K. Meents, et al. Front Plant Sci. 2020;11:583275. PMC7593327, FIGURE 1

Caption: Representative damage-induced volatiles (DIVs). Shown are structures and the biosynthetic origin (indicated by different colors) of the main DIVs involved in defense response induction (↑) and released after wounding or mechanical damage only. Compounds of the oxylipin pathway appear early within seconds to minutes, other compounds later within minutes to hours.
